Pathway figure: Calcium-dependent protein kinases (CDPKs) as a central hub of plant abiotic stress signaling
Paper: Calcium-dependent protein kinases as central hubs in plant abiotic stress signaling: mechanisms and prospects for crop improvement. Samuel Azupio, et al. Front Plant Sci. 2026 Jan 30;16(NA). PMC12903280, F5

Caption: Schematic representation of Calcium-dependent protein kinases (CDPKs) as a central hub of plant abiotic stress signaling. Diverse abiotic stressors, including cold, drought, heat, oxidative stress, and salinity, are perceived by plant cells, eliciting distinct Ca²+ signaling signatures. These Ca²+ signals activate the central CDPKs hub, which transduces stress signals through phosphorylation of multiple downstream targets. Key CDPKs-regulated components include transcription factors, ion channels, hormone-related pathways (including ABA signaling), MAPK cascades, and enzymes associated with reactive oxygen species (ROS) homeostasis. Extensive cross-talk between these modules enables dynamic modulation of gene expression, membrane transport, hormonal balance, and oxidative stress responses, orchestrating rapid and coordinated cellular adaptation to environmental challenges
